Ube2c (MGI:MGI:1915862)
Organism: Mus musculus
Type: Gene Ontology causal activity model

Annotated activities:
- Ube2c has ubiquitin conjugating enzyme activity [sequence orthology: GO_REF:0000008]